Axis of ageing: telomeres, p53 and mitochondria
Axis of ageing: telomeres, p53 and mitochondria. Ergün Sahin, et al. Nat Rev Mol Cell Biol. ;13(6):397-404. PMC3718675, Figure 3

In this model, increased DNA damage (for example, owing to telomere attrition, impaired DNA repair and increased reactive oxygen species (ROS) levels) activates p53, and increasing levels of p53 ultimately lead to compromised mitochondrial function through the repression of PPARγ co-activator 1α (PGC1α) and PGC1β (which promote mitochondrial biogenesis). This p53-mediated mitochondrial dysfunction triggers a cycle of DNA damage (by affecting the production of ROS, iron–sulphur (Fe–S) clusters and NADH/NAD), which in turn leads to further p53 activation and mitochondrial compromise. This feed-forward loop could also account for the divergent and opposite effects of many players in the ageing process. Under mild stress conditions, several components depicted here (p53, mitochondria and AMP-activated protein kinase (AMPK)) have been shown to preserve cellular function but to promote cellular ageing under more severe stress conditions (see text). The interplay between p53 and other pathways that have been implicated in ageing is also indicated. p53 represses the activity of the insulin and insulin-like growth factor 1 (IGF1) pathway and the mammalian target of rapamycin (mTOR) pathway and activates AMPK. How the altered activity of these pathways modifies mitochondrial function and the ageing process in the setting of increased DNA damage is not clear. Other p53-dependent and p53-independent pathways might cooperate in inducing mitochondrial dysfunction. For example, BMI1 indirectly inhibits p53 activation, and BMI1 loss upregulates p16 expression, which increases p53 activity indirectly (dashed arrow) by interacting with MDM2, the negative regulator of p53 (not shown). BMI1 has also been shown to induce mitochondrial dysfunction (probably indirectly). In addition, loss of sirtuins may contribute to mitochondrial dysfunction, as active sirtuin 1 (SIRT1) decreases p53 activity, and loss of SIRT1 promotes p53 activation and its downstream functions. SIRT1 also activates PGC1α and thereby boosts mitochondrial biogenesis. The consequences of mitochondrial dysfunction are, when mild, functional impairment (for example, decreased ATP generation and β-oxidation) without cell loss. However, under increased stress conditions, mitochondrial dysfunction leads to functional impairment and concomitant loss of parenchymal mass owing to increased apoptosis and senescence.

Text mining of the figure suggests these Homo sapiens genes: IGF1, SIRT1, MTOR, FES
